Reaction: 3 NADH + 3 H(+) + 2,4-dinitrotoluene = 4-Amino-2-nitrotoluene + 3 NAD(+) + 2 H2O
Mass and charge balanced.
Compounds:
- NADH (MNXM10; chebi:57945), C21H27N7O14P2, charge -2, SMILES NC(=O)C1=CN([C@@H]2O[C@H](COP(=O)([O-])OP(=O)([O-])OC[C@H]3O[C@@H](N4C=NC5=C4N=CN=C5N)[C@H](O)[C@@H]3O)[C@@H](O)[C@H]2O)C=CC1
- H(+) (MNXM1; mnx:PROTON), H, charge 1, SMILES [H+]
- 2,4-dinitrotoluene (MNXM5441; chebi:920), C7H6N2O4, charge 0, SMILES CC1=CC=C([N+](=O)[O-])C=C1[N+](=O)[O-]
- 4-Amino-2-nitrotoluene (MNXM6866; chebi:81670), C7H8N2O2, charge 0, SMILES CC1=CC=C(N)C=C1[N+](=O)[O-]
- NAD(+) (MNXM8; chebi:57540), C21H26N7O14P2, charge -1, SMILES NC(=O)C1=CC=C[N+]([C@@H]2O[C@H](COP(=O)([O-])OP(=O)([O-])OC[C@H]3O[C@@H](N4C=NC5=C4N=CN=C5N)[C@H](O)[C@@H]3O)[C@@H](O)[C@H]2O)=C1
- H2O (WATER; mnx:WATER), H2O, charge 0, SMILES [H]O[H]

The same reaction in each source database:
- KEGG: 2,4-Dinitrotoluene + 3 NADH + 3 H+ <=> 4-Amino-2-nitrotoluene + 3 NAD+ + 2 H2O
- ModelSEED: 3 NADH + 3 H+ + 2,4-DNT = 2 H2O + 3 NAD + 4-Amino-2-nitrotoluene

Names: R09232
EC numbers: 1.7.1.-
Source identifiers: KEGG R09232, ModelSEED rxn16094
MetaNetX MNXR112669
